RTK/Ras/MAPK - LET-23, EGL-15 independent
Organism: Caenorhabditis elegans. WikiPathways WP2569.
Classified as: the extracellular signal-regulated Raf/Mek/Erk signaling pathway; Ras mediated signaling pathway

This pathway represents the core elements of Receptor Tyrosine Kinase (RTK)/Ras GTPase/MAP kinase (MAPK) pathways.  Many developmental events in C. elegans require this signaling pathway with different RTK's providing activation of the pathway in specific cell-types and under different regulatory controls. Depending on the process, this signaling pathway may interact with the Wnt,  Notch, or other pathways during development.


Also drawn, without a connecting line: ?; LET-60/Ras; SOS-1/GEF; LIN-45/Raf; ??; GTP; MEK-2/Mek; KSR-2; MPK-1/Erk; ELT-6; LIN-12; ARK-1; EOR-1; LIN-25; CDF-1; SEM-4; EOR-2; LIN-31; CLR-1; SEM-5; GAP-1; LIN-35; CNK-1; SLI-1; GAP-2; LIN-39; DAB-1; SOC-1; LIP-1; GPA-5; DAF-2; SOC-2; LRP-1; KSR-1; DPY-22; SRA-13; LRP-2; LET-23; DPY-23; SUR-2; LET-92; EFL-1; LST-1; SUR-5; EGL-5; LST-2; SUR-6; LET-756; EGL-15; LST-3 (ccar-1); SUR-7; LIN-1; LST-4; UNC-101; LIN-2; EGL-17; VAB-1; LIN-3; EGL-18; PAR-1; PTP-2; LIN-7; EGL-19; LIN-10; ROM-1; EGL-30

Members (63): ksr-2, lin-39, sem-4, lst-2, vab-1, egl-19, cnk-1, rom-1, dab-1, egl-18, lin-2, lin-35, sur-2, lin-45, dpy-22, egl-30, elt-6, ark-1, egl-15, lin-7, clr-1, lin-25, lin-10, lrp-1, soc-2, sem-5, par-1, sur-7, lrp-2, lip-1, ptp-2, eor-2, sur-5, lin-12, ccar-1, lst-1, efl-1, gap-1, gap-2, lin-31, sli-1, lin-1, mpk-1, let-756, soc-1, egl-17, sos-1, egl-5, lst-4, daf-2, unc-101, eor-1, mek-2, cdf-1, ksr-1, sur-6, gpa-5, let-60, lin-3, let-23, dpy-23, sra-13, let-92

Compounds: GTP (CHEBI:15996)

Diagram labels: Positive and negative regulators and targets of various RTK/Ras/MAPK signaling pathways in C. elegans.
References:
- Sundaram MV (2006) RTK/Ras/MAPK signaling WormBook. PMID 18050474